GPR161 (G protein-coupled receptor 161)
Signalling relations curated in SPIKE. Organism: Homo sapiens.

Member of: Rhodopsin-delta (family)